KIR2DS3
Organism: Homo sapiens
Protein name: Killer cell immunoglobulin-like receptor 2DS3

Ligands in cell-cell communication lists:
EFNB2 (Ephrin-B2): listed by Cellinker (via LIANA), NicheNet v2
NEGR1 (Neuronal growth regulator 1): listed by NicheNet v2